Equilibrative Nucleoside Transporter (ENT)
Organism: Homo sapiens
Source: TCDB, family

Members (5):
1. CLN3, SLC29A1, SLC29A2, SLC29A3, SLC29A4